Glycosylphosphatidylinositol (GPI) anchor biosynthesis

Organism: Cryptosporidium parvum Iowa II
Source: Library of Apicomplexan Metabolic Pathways (LAMP)

Enzymes:
- Manosyltransferase - PIG M; EC Number: 2.4.1.-; Gene id: cgd1_3720
- Manosyltransferase - PIG V; EC Number: 2.4.1.-; Gene id: Cgd6_5100
- Dolichyl-phosphate-mannose-glycolipid a-mannosyltransferase; EC Number: 2.4.1.130; Gene id: cgd3_3590
- Phosphatidylinositol N-acetylglucosaminyltransferase; EC Number: 2.4.1.198; Gene id: cgd1_3380
- Phosphatidylinositol N-acetylglucosaminyltransferase - PIG-P; EC Number: 2.4.1.198; Gene id: cgd2_840
- Phosphatidylinositol N-acetylglucosaminyltransferase - PIG-A; EC Number: 2.4.1.198; Gene id: cgd4_2100
- Phosphatidylinositol N-acetylglucosaminyltransferase; EC Number: 2.4.1.198; Gene id: cgd5_1850
- Phosphatidylinositol N-acetylglucosaminyltransferase - PIG-A; EC Number: 2.4.1.198; Gene id: cgd5_3140
- N-acetylglucosaminylphosphatidylinositol deacetylase; EC Number: 3.5.1.89; Gene id: cgd7_700
- GPI anchor transamidase - PIG-U; EC Number: none; Gene id: cgd1_220
- GPI anchor transamidase - PIG-T; EC Number: none; Gene id: cgd6_3240
- PIG-O; EC Number: none; Gene id: cgd8_2260
- PIG-W; EC Number: none; Gene id: Missing in annotation

Glycosylphosphatidylinositol anchors are glycolipids composed of phosphatidylinositol and the carbohydrate residues, glucosamine and mannose. The carbohydrates are glycosidically attached to the inositol groups. These can be attached to the C-terminal of proteins via post-translational modifications. The fatty acid chains within the phosphatidylinositol residues are hydrophobic and therefore anchor proteins to membranes. The carbohydrate moieties, glucosamine and mannose are provided by the substrates UDP-N-acetyl-glucosamine and dolichyl-phosphate D-mannose from the aminosugars metabolism and N-glycan biosynthesis pathways respectively. The synthesis of GPI anchors start at the outside of the ER membrane and the transfer of phosphoethanolamine group takes place inside of ER membrane. The proteins which are transferred to GPI anchor have a signal peptide (cleavage site, spacer and hydrophobic stretch) near the C-terminus. As they have a stretch of hydrophobic amino acids, they are attached to the ER membrane. GPI anchor transamidase cleaves the appropriate peptide bond and transfers GPI anchor to the protein. These GPI-anchored proteins process through the secretory pathway and ends up in the outer side of plasma membrane.

Sources and fates of metabolites:
- substrate Phosphatidyl-1D-myo-inositol, from Inositol phosphate metabolism
- substrate UDP-N-acetyl-glucosamine, from Aminosugars metabolism
- product Acetate, used in Pyruvate metabolism
- substrate Palmitoyl-CoA, from Fatty acid elongation in the ER
- substrate Dolichyl-P-mannose, from N-glycan biosynthesis
- product Dolichyl-P, used in N-glycan biosynthesis
- substrate Phosphatidylethanolamine, from Phosphatidylethanolamine and phosphatidylserine metabolism
